Pathway: chorismate biosynthesis
Organism: Geotalea uraniireducens (strain Rf4) (Geobacter uraniireducens)

Class: Metabolic intermediate biosynthesis

Sub-pathway: chorismate from D-erythrose 4-phosphate and phosphoenolpyruvate
Step 2 of 7: 3-dehydroquinate synthase, gene aroB (Gura_1820), UniProt A5GF05, EC 4.2.3.4
  7-phospho-2-dehydro-3-deoxy-D-arabino-heptonate = 3-dehydroquinate + phosphate [RHEA:21968]
  Cofactors: Co(2+), Zn(2+), NAD(+)
  Location: Cytoplasm
  Function: Catalyzes the conversion of 3-deoxy-D-arabino-heptulosonate 7-phosphate (DAHP) to dehydroquinate (DHQ).
  Evidence for the pathway: by sequence model
Step 3 of 7: 3-dehydroquinate dehydratase, gene aroQ (Gura_1823), UniProt A5GF08, EC 4.2.1.10
  3-dehydroquinate = 3-dehydroshikimate + H2O [RHEA:21096]
  Function: Catalyzes a trans-dehydration via an enolate intermediate.
  Evidence for the pathway: by sequence model
Step 6 of 7: 3-phosphoshikimate 1-carboxyvinyltransferase, gene aroA (Gura_1464), UniProt A5GE08, EC 2.5.1.19
  3-phosphoshikimate + phosphoenolpyruvate => 5-O-(1-carboxyvinyl)-3-phosphoshikimate + phosphate [RHEA:21256]
  Location: Cytoplasm
  Evidence for the pathway: by sequence model
Step 7 of 7: Chorismate synthase, gene aroC (Gura_1818), UniProt A5GF03, EC 4.2.3.5
  5-O-(1-carboxyvinyl)-3-phosphoshikimate = chorismate + phosphate [RHEA:21020]
  Cofactors: FMNH2
  Evidence for the pathway: by sequence model
